MNXR191360: nitrous-oxide:NADP+ oxidoreductase

Reaction: 2 nitric oxide + H(+) + NADPH = NADP(+) + nitrous oxide + H2O
Mass and charge balanced.
Compounds:
- nitric oxide (MNXM1107902; chebi:16480), NO, charge 0, SMILES [N]=O
- H(+) (MNXM1; mnx:PROTON), H, charge 1, SMILES [H+]
- NADPH (MNXM738702; chebi:57783), C21H26N7O17P3, charge -4, SMILES NC(=O)C1=CN([C@@H]2O[C@H](COP(=O)([O-])OP(=O)([O-])OC[C@H]3O[C@@H](N4C=NC5=C4N=CN=C5N)[C@H](OP(=O)([O-])[O-])[C@@H]3O)[C@@H](O)[C@H]2O)C=CC1
- NADP(+) (MNXM5; chebi:58349), C21H25N7O17P3, charge -3, SMILES NC(=O)C1=CC=C[N+]([C@@H]2O[C@H](COP(=O)([O-])OP(=O)([O-])OC[C@H]3O[C@@H](N4C=NC5=C4N=CN=C5N)[C@H](OP(=O)([O-])[O-])[C@@H]3O)[C@@H](O)[C@H]2O)=C1
- nitrous oxide (MNXM738430; chebi:17045), N2O, charge 0, SMILES N#[N+][O-]
- H2O (WATER; mnx:WATER), H2O, charge 0, SMILES [H]O[H]
EC numbers: 1.7.1.14 (nitric oxide reductase [NAD(P)(+), nitrous oxide-forming])

The same reaction in each source database:
- KEGG R09446 (nitrous-oxide:NADP+ oxidoreductase): 2 Nitric oxide + NADPH + H+ <=> Nitrous oxide + NADP+ + H2O
- MetaCyc RXN-14137: nitrous oxide + NADP+ + H2O = 2 nitric oxide + NADPH + H+
- Rhea 29611: nitrous oxide + NADP(+) + H2O = 2 nitric oxide + NADPH + H(+)
- ModelSEED rxn16283 (nitrous-oxide:NADP+ oxidoreductase; NOR (ambiguous); R09446; cytochrome P450nor; fungal nitric oxide reductase; nitric oxide reductase [NAD(P), nitrous oxide-forming]; nitrous oxide:NAD(P) oxidoreductase): NADPH + H+ + 2 NO = H2O + NADP + Nitrous oxide
